Ferroptosis signaling pathway
Modulating Ferroptosis in Aging: The Therapeutic Potential of Natural Products. Sherif Hamidu, et al. J Aging Res. 2025;2025(NA). PMC12245507, F4

Ferroptosis signaling pathway. This schematic diagram outlines the molecular cascade of ferroptosis. Cystine uptake via the system Xc⁻ antiporter is inhibited, reduced GSH synthesis. This impairs GPx4, an enzyme that detoxifies lipid peroxides. The resulting lipid peroxidation is amplified by iron (Fe2⁺)-driven Fenton reactions, producing ROS. Tf- mediated iron uptake and its reduction via STEAP3 and DMT1 contribute to intracellular iron overload, further exacerbating ferroptosis. Abbreviations: GSH-glutathione; GPx4-glutathione peroxidase 4; ROS-reactive oxygen species; Tf-transferrin; DMT1-divalent metal transporter 1; STEAP3-six-transmembrane epithelial antigen of prostate 3

Automatic matches of the figure's words to Homo sapiens gene names (unchecked): TF, STEAP3, GLS, GSS, GPX4
